Caption: Under Fe deficiency conditions, a branch of the phenylpropanoid pathway consisting of F6’H1, S8H and CYP82C4 is strongly induced, leading to the synthesis of scopoletin and its conversion into redox-active fraxetin and sideretin. These molecules are found as glycosides in the root () but are drawn as the aglycones for simplicity. Deglycosylation likely occurs as a step coupled to the export process. Secretion of oxygenated coumarins to the rhizosphere is mediated by the ATP-binding cassette protein PDR9. Sideretin is invariably the most abundant coumarin exuded by roots of Fe-deficient plants (and is shown as the sole secreted coumarin for simplicity), although at high pH considerable amounts of esculetin and fraxetin can be detected in the root exudates. In the rhizosphere, the redox-active coumarins act in concert with other components of the strategy I iron acquisition machinery (AHA2, FRO2 and IRT1) by solubilizing and reducing Fe from sparingly available sources. AHA2: Arabidopsis H+-ATPase 2 (At4g30190).
Paper: Biosynthesis of redox-active metabolites in response to iron deficiency in plants. Jakub Rajniak, et al. Nat Chem Biol. 2018 May;14(5):442-450. PMC6693505, F5
Pathway figure: Biosynthesis of redox-active metabolites in response to iron deficiency in plants
